Allicin in Digestive System Cancer: From Biological Effects to Clinical Treatment
Allicin in Digestive System Cancer: From Biological Effects to Clinical Treatment. Yang Zhou, et al. Front Pharmacol. 2022;13:903259. PMC9234177, F6

DATS fights against digestive system cancers in vitro. DATS exerts the anti-tumor role mainly in two ways: inhibiting proliferation and inducing apoptosis. DATS can inhibit cell proliferation by inducing G2/M phase arrest via regulating the levels of P21 and Cyclin. In addition, DATS can activate three MAPK pathways and attenuate Nrf2/Akt pathway to regulate apoptosis-related proteins. Moreover, it has also been shown to induce rapid microtubule disassembly by modifying thiols of Cys12 β and Cys354 β in β-tubulin molecules, thereby inducing apoptosis.

Text mining of the figure suggests these Homo sapiens genes: AIMP2, CCND1, WARS1, MAPK1, MAPK3, MAPK11, MAPK12, MAPK13, MAPK14, MAPK8, MAPK9, MAPK10, CRK, GRAP2, AHSA1, POLDIP2, AKT1, AKT2, AKT3, GABPA, NFE2L2, TUBD1, TUBE1, TUBA1A, TUBA1B, TUBA1C, TUBA3C, TUBA3D, TUBA3E, TUBA4A, TUBA8, TUBAL3, TUBB, TUBB1, TUBB2A, TUBB2B, TUBB3, TUBB4A, TUBB4B, TUBB6, TUBG1, TUBG2, BCL2, TP53, TP63, TP73
